# Flavanol
KEGG compound C15598
Also called: Flavan-3-ol

[Properties]
* Formula: C15H14O2
* Exact mass: 226.0994
* Mol weight: 226.27

[Comment]
* Generic compound
* (2S,3R)-Flavan-3-ol
* (2S,3S)-Flavan-3-ol
* (2R,3R)-Flavan-3-ol

[Cross-references]
* PubChem: 17396590
* ChEBI: 79987
* J-GLOBAL: J650.404C
